Regulated operon: comQX
Species: Bacillus subtilis 168
Database: DBTBS 4.1

Genes
Genes Synonyms Direction Genome position Function COG ID
comQ
- 3256008..3256907 COG0142H
comX
- 3255853..3256020

 

Operon evidence: S1 nuclease mapping
Reference: Weinrauch Y, et al. (1991)
Comments: S1 nuclease mapping estimated that transcription ends about 30 base pairs downstream of the indicated stem-loop. As the stem-loop is not followed by a T-stretch, the mapped transcript end may actually be due to an RNA processing event. The indicated stem-loop overlaps the comX gene, which was unknown at that time. The downstream gene comP is separated by 14 base pairs from comX, suggesting that comP also belongs to this operon.

Promoters

Binding factor Regulation Location Absolute position Binding seq.(cis-element) Experimental evidence
SigA Promoter -51:+18 3256950..3257018 AAAAACGAAAAACCTGCTGTCCTTTAAATGTCCCATTTAGTAAAATGGAATGGGAGGGGGGAAGTCGTT Weinrauch Y, et al. (1991): PE

Terminator

Terminator sequence Absolute position Position from stop codon Free energy [kcal/mol] Downstream of
AATAACCCGTCAATGGGGTGATTAATAGGTGGATTA
    >>>>       <<<<
3255859..3255873
-20..-6
-7.0
comX
